# Blumeviridae coat protein
KEGG ortholog K27007

Functional classification:
KEGG Orthology (KO) > Not Included in Pathway or Brite > Unclassified: genetic information processing > Viral proteins
